GSK2795039
Homo sapiens, Comparative Toxicogenomics Database, MeSH C000607558

Interactions in context:
- GSK2795039 affects the reaction [Berberine results in decreased cleavage of CTSD protein] (PMID 36070022)
- GSK2795039 affects the reaction [Berberine results in decreased cleavage of CTSL protein] (PMID 36070022)

Effects on cell and tissue processes:
- GSK2795039 inhibits the reaction [Berberine results in increased lysosomal lumen pH elevation], in Lung, Cell Line, Tumor, Lysosomes (PMID 36070022)
- GSK2795039 affects reactive oxygen species metabolic process, in Lung, Cell Line, Tumor, Intracellular Space (PMID 36070022)
- [GSK2795039 affects reactive oxygen species metabolic process] which results in decreased abundance of Hydrogen Peroxide, in Lung, Cell Line, Tumor, Intracellular Space (PMID 36070022)
- GSK2795039 inhibits the reaction [[Berberine affects reactive oxygen species metabolic process] which results in increased abundance of Hydrogen Peroxide], in Lung, Cell Line, Tumor, Intracellular Space (PMID 36070022)
